Reaction: ATP <-> Diphosphate + 3',5'-Cyclic AMP (SABIO-RK)

Anabaena sp.: adenylate cyclase (EC 4.6.1.1), cyaB1 (P94181). Source: A defined subset of adenylyl cyclases is regulated by bicarbonate ion (PMID 12829712).
  ATP => 3',5'-Cyclic AMP + Diphosphate; cofactor Hydrogencarbonate; recombinant; pH 8.5, 45 °C; concentration(Hydrogencarbonate) 0.02 M, Km(ATP) 3.38e-05 ± 2.8e-06 M, concentration(ATP) 1e-06 to 0.0001 M, Hill coefficient(ATP) 1.1, concentration(unknown compound) 5.3e-08 M, kcat 0.1167 s^-1, Vmax 3.967e-06 ± 6.05e-07 M s^-1 g^-1
  ATP => 3',5'-Cyclic AMP + Diphosphate; cofactor Cl-; recombinant; pH 8.5, 45 °C; kcat 0.04333 s^-1, concentration(unknown compound) 5.3e-08 M, Km(ATP) 1.18e-05 ± 8e-07 M, Vmax 1.558e-06 ± 1.367e-07 M s^-1 g^-1, concentration(ATP) 1e-06 to 0.0001 M, concentration(Cl-) 0.02 M, Hill coefficient(ATP) 1.1
Dictyostelium discoideum: adenylate cyclase (EC 4.6.1.1), gca (Q553Y7). Source: GTPgammaS regulation of a 12-transmembrane guanylyl cyclase is retained after mutation to an adenylyl cyclase (PMID 11522784).
  ATP => 3',5'-Cyclic AMP + Diphosphate
  ATP => 3',5'-Cyclic AMP + Diphosphate; activated by GTP-gamma-S
  values for mutant DdGCAkqd (E440K, S502Q, H504D), pH 7.0: Km(ATP) 0.00027 M, Km(ATP) 0.000141 M
Euglena gracilis: adenylate cyclase (EC 4.6.1.1).
  ATP => Diphosphate + 3',5'-Cyclic AMP; pH 7.5, 27 °C; Vmax 5.833e-08 mol s^-1 g^-1, concentration(ATP) 0 to 0.0001 M, Km(ATP) 5e-07 M
Homo sapiens: adenylate cyclase (EC 4.6.1.1).
  ATP => Diphosphate + 3',5'-Cyclic AMP; recombinant; pH 7.5, 30 °C; concentration(ATP) 0 to 0.006 M, concentration(unknown compound) 0.001 mg/ml, Km(ATP) 0.0008 M, concentration(Mn2+) 0.01 M
Homo sapiens: adenylate cyclase (EC 4.6.1.1). Source: Physicochemical and kinetic properties of the Mn2+-dependent adenylyl cyclase of the human testis (PMID 7263833).
  ATP => 3',5'-Cyclic AMP + Diphosphate; tissue testis; cofactor Mn2+; rate law Michaelis-Menten; pH 7.5, 35 °C; concentration(ATP) 0.00013 to 0.002 M, concentration(3',5'-Cyclic AMP) 0.001 M, Km(ATP) 0.0031 M, concentration(Mn2+) 0.0006 to 0.005 M, concentration(unknown compound) 1 mg/ml
  ATP => Diphosphate + 3',5'-Cyclic AMP; tissue testis; cofactor Mn2+; rate law Michaelis-Menten; pH 7.5, 35 °C; concentration(3',5'-Cyclic AMP) 0.001 M, concentration(unknown compound) 1 mg/ml, Km(Mn2+) 0.0018 M, concentration(Mn2+) 0.0006 to 0.019 M, concentration(ATP) 0.00025 to 0.002 M
Homo sapiens: adenylate cyclase (EC 4.6.1.1), ADCY10 (Q96PN6). Source: Kinetic properties of soluble adenylyl cyclase. Synergism between calcium and bicarbonate (PMID 12609998).
  ATP => 3',5'-Cyclic AMP + Diphosphate; activated by Sodium bicarbonate; cofactor Mg2+
  ATP => Diphosphate + 3',5'-Cyclic AMP; activated by Sodium bicarbonate, Ca2+; cofactor Mg2+
  ATP => 3',5'-Cyclic AMP + Diphosphate; activated by Sodium bicarbonate, Ca2+; cofactor Mg2+
  ATP => Diphosphate + 3',5'-Cyclic AMP; activated by Ca2+, Sodium bicarbonate; cofactor Mg2+; recombinant; pH 7.5, 30 °C; concentration(Ca2+) 0.01 M, concentration(Mg2+) 0.04 M, concentration(ATP) 0 to 0.0085 M, concentration(Sodium bicarbonate) 0.04 M, concentration(unknown compound) 0.001 mg/ml, Km(ATP) 0.0009 M
Ovis aries: adenylate cyclase (EC 4.6.1.1). Source: Proteolytic solubilization of adenylate cyclase from membranes deficient in regulatory component. Properties of the solubilized enzyme (PMID 6286676).
  ATP => 3',5'-Cyclic AMP + Diphosphate; tissue spermatozoon; activated by alpha-Chymotrypsin; cofactor Mn2+; rate law Activation; pH 7.6, 30 °C; concentration(ATP) 0.001 M, concentration(Mn2+) 0.021 M, Activation constant(alpha-Chymotrypsin) 0.003 mg/ml, concentration(unknown compound) 1.8 mg/ml
  ATP => Diphosphate + 3',5'-Cyclic AMP; tissue spermatozoon; cofactor Mn2+; rate law Michaelis-Menten; pH 8.2, 30 °C; Vmax 3.333e-08 ± 1.833e-09 mol s^-1 g^-1, Km(ATP) 0.00162 ± 4e-05 M, concentration(ATP) 1e-05 to 0.007 M, concentration(Mn2+) 0.01001 to 0.017 M, Hill coefficient(ATP) 0.85
  ATP => 3',5'-Cyclic AMP + Diphosphate; tissue spermatozoon; cofactor Mn2+; rate law Michaelis-Menten; pH 8.2, 30 °C; Hill coefficient(ATP) 0.86, concentration(ATP) 1e-05 to 0.007 M, concentration(Mn2+) 0.01001 to 0.017 M, Km(ATP) 0.00106 ± 0.00013 M, Vmax 1.733e-07 ± 1.667e-08 mol s^-1 g^-1
  ATP => Diphosphate + 3',5'-Cyclic AMP; tissue spermatozoon; cofactor Mg2+; rate law Michaelis-Menten; pH 8.2, 30 °C; concentration(Mg2+) 0.0403 to 0.1 M, concentration(ATP) 0.0003 to 0.06 M, Vmax 2.133e-08 ± 3.833e-09 mol s^-1 g^-1, Km(ATP) 0.0161 ± 0.0011 M
  ATP => 3',5'-Cyclic AMP + Diphosphate; tissue spermatozoon; cofactor Mg2+; rate law Michaelis-Menten; pH 8.2, 30 °C; concentration(ATP) 0.0003 to 0.06 M, Km(ATP) 0.0128 ± 0.0023 M, Vmax 4.717e-08 ± 4e-09 mol s^-1 g^-1, concentration(Mg2+) 0.0403 to 0.1 M
Rattus norvegicus: adenylate cyclase (EC 4.6.1.1). Source: Purification and kinetic properties of the soluble Mn2+-dependent adenylyl cyclase of the rat testis (PMID 7274547).
  ATP => 3',5'-Cyclic AMP + Diphosphate; tissue testis; cofactor Mn2+; rate law Michaelis-Menten; pH 7.5, 35 °C; concentration(ATP) 0.00013 to 0.002 M, Km(ATP) 0.0025 M, concentration(unknown compound) 0.0033 mg/ml, concentration(Mn2+) 0.002 to 0.01 M
  ATP => 3',5'-Cyclic AMP + Diphosphate; tissue testis; cofactor Mn2+; rate law Michaelis-Menten; pH 7.5, 35 °C; Km(Mn2+) 0.0067 M, concentration(unknown compound) 0.0033 mg/ml, concentration(Mn2+) 0.0006 to 0.019 M, concentration(ATP) 0.00025 to 0.001 M
Rattus norvegicus: adenylate cyclase (EC 4.6.1.1), Adcy10 (Q9Z286). Source: Purification of soluble form of adenylyl cyclase from testes (PMID 1851925).
  ATP => 3',5'-Cyclic AMP + Diphosphate; tissue testis; cofactor Mn2+; pH 7.6, 37 °C; concentration(Mn2+) 0.0002 to 0.024 M, Km(Mn2+) 0.0026 M, Km(ATP) 0.00095 M, concentration(ATP) 0.0002 to 0.004 M
Rattus norvegicus: adenylate cyclase (EC 4.6.1.1), Adcy10 (Q9Z286). Source: Cytosolic adenylyl cyclase defines a unique signaling molecule in mammals (PMID 9874775).
  ATP => 3',5'-Cyclic AMP + Diphosphate; tissue testis; cofactor Mn2+; concentration(Mn2+) 0.005 M, Km(ATP) 0.0012 M
Spodoptera frugiperda: adenylate cyclase (EC 4.6.1.1). Source: Phorbol ester-induced stimulation and phosphorylation of adenylyl cyclase 2 (PMID 7938004).
  ATP => 3',5'-Cyclic AMP + Diphosphate; tissue SF-9 cell; rate law Michaelis-Menten; pH 8, 32 °C; concentration(ATP) 0 to 2e-05 M, Km(ATP) 2.86e-05 M, Vmax 8.2e-10 mol s^-1 g^-1
  ATP => 3',5'-Cyclic AMP + Diphosphate; tissue SF-9 cell; activated by 12-O-Tetradecanoylphorbol 13-acetate; rate law Michaelis-Menten; pH 8, 32 °C; concentration(ATP) 0 to 2e-05 M, concentration(12-O-Tetradecanoylphorbol 13-acetate) 1e-06 M, Km(ATP) 2.3e-05 M, Vmax 2.113e-09 mol s^-1 g^-1